EC 3.1.4.14: [acyl-carrier-protein] phosphodiesterase

Reaction catalysed:
- holo-[ACP] + H2O = apo-[ACP] + (R)-4'-phosphopantetheine + H(+)
Other names: [acyl-carrier-protein] 4'-pantetheine-phosphohydrolase; ACP hydrolyase; ACP phosphodiesterase
Comments:
- The enzyme cleaves acyl-[acyl-carrier-protein] species with acyl chains of 6-16 carbon atoms although it appears to demonstrate a preference for the unacylated acyl-carrier-protein (ACP) and short-chain ACPs over the medium- and long-chain species.
- Deletion of the gene encoding this enzyme abolishes ACP prosthetic-group turnover in vivo.
- Activation of apo-ACP to form the holoenzyme is carried out by EC 2.7.8.7.
Class: Hydrolases (EC 3.-.-.-) > Acting on ester bonds (EC 3.1.-.-) > Phosphoric diester hydrolases (EC 3.1.4.-)
Rhea reactions: holo-[ACP] + H2O = apo-[ACP] + (R)-4'-phosphopantetheine + H(+) (RHEA:20537)
Cofactors recorded on its proteins: Fe(3+) (1), Mn(2+) (1)

Swiss-Prot proteins (51 in 51 organisms):
- Enterobacter sp. (strain 638): acpH (A4W777)
- Escherichia coli (strain 55989 / EAEC): acpH (B7L637)
- Escherichia coli (strain ATCC 8739 / DSM 1576 / NBRC 3972 / NCIMB 8545 / WDCM 00012 / Crooks): acpH (B1J045)
- Escherichia coli (strain K12 / DH10B): acpH (B1XEZ2)
- Escherichia coli (strain K12 / MC4100 / BW2952): acpH (C4ZTG1)
- Escherichia coli (strain K12): acpH (P21515)
- Escherichia coli (strain SE11): acpH (B6HZK4)
- Escherichia coli (strain SMS-3-5 / SECEC): acpH (B1LJF2)
- Escherichia coli O127:H6 (strain E2348/69 / EPEC): acpH (B7UJM7)
- Escherichia coli O139:H28 (strain E24377A / ETEC): acpH (A7ZIF6)
- Escherichia coli O157:H7: acpH (Q8XE96)
- Escherichia coli O157:H7 (strain EC4115 / EHEC): acpH (B5Z2W0)
- Escherichia coli O17:K52:H18 (strain UMN026 / ExPEC): acpH (B7N8V6)
- Escherichia coli O45:K1 (strain S88 / ExPEC): acpH (B7MD62)
- Escherichia coli O6:H1 (strain CFT073 / ATCC 700928 / UPEC): acpH (Q8FKC6)
- Escherichia coli O6:K15:H31 (strain 536 / UPEC): acpH (Q0TKN7)
- Escherichia coli O7:K1 (strain IAI39 / ExPEC): acpH (B7NJ98)
- Escherichia coli O8 (strain IAI1): acpH (B7M3P3)
- Escherichia coli O81 (strain ED1a): acpH (B7MPG5)
- Escherichia coli O9:H4 (strain HS): acpH (A7ZX55)
- Escherichia fergusonii (strain ATCC 35469 / DSM 13698 / CCUG 18766 / IAM 14443 / JCM 21226 / LMG 7866 / NBRC 102419 / NCTC 12128 / CDC 0568-73): acpH (B7LMI3)
- Klebsiella pneumoniae subsp. pneumoniae (strain ATCC 700721 / MGH 78578): acpH (A6T5D6)
- Klebsiella variicola (strain 342) (Klebsiella pneumoniae): acpH (B5Y0Y9)
- Mycobacterium tuberculosis (strain ATCC 25618 / H37Rv): pptH (I6YEE1)
- Pectobacterium atrosepticum (strain SCRI 1043 / ATCC BAA-672) (Erwinia carotovora subsp. atroseptica): acpH (Q6D857)
- Photorhabdus laumondii subsp. laumondii (strain DSM 15139 / CIP 105565 / TT01) (Photorhabdus luminescens subsp. laumondii): acpH (Q7N0I2)
- Salmonella agona (strain SL483): acpH (B5EWT7)
- Salmonella arizonae (strain ATCC BAA-731 / CDC346-86 / RSK2980): acpH (A9MM59)
- Salmonella choleraesuis (strain SC-B67): acpH (Q57SG0)
- Salmonella dublin (strain CT_02021853): acpH (B5FKQ8)
- Salmonella enteritidis PT4 (strain P125109): acpH (B5QTF2)
- Salmonella gallinarum (strain 287/91 / NCTC 13346): acpH (B5R6Q5)
- Salmonella heidelberg (strain SL476): acpH (B4T8P3)
- Salmonella newport (strain SL254): acpH (B4SWP4)
- Salmonella paratyphi A (strain AKU_12601): acpH (B5BDD0)
- Salmonella paratyphi A (strain ATCC 9150 / SARB42): acpH (Q5PFT4)
- Salmonella paratyphi B (strain ATCC BAA-1250 / SPB7): acpH (A9MX32)
- Salmonella paratyphi C (strain RKS4594): acpH (C0Q7S7)
- Salmonella schwarzengrund (strain CVM19633): acpH (B4TZH7)
- Salmonella typhi: acpH (Q8XEZ8)
- Salmonella typhimurium (strain LT2 / SGSC1412 / ATCC 700720): acpH (Q7CR41)
- Serratia proteamaculans (strain 568): acpH (A8GAM3)
- Shigella boydii serotype 18 (strain CDC 3083-94 / BS512): acpH (B2U407)
- Shigella boydii serotype 4 (strain Sb227): acpH (Q325J7)
- Shigella dysenteriae serotype 1 (strain Sd197): acpH (Q32JF8)
- Shigella flexneri: acpH (Q83SG7)
- Shigella sonnei (strain Ss046): acpH (Q3Z505)
- Yersinia enterocolitica serotype O:8 / biotype 1B (strain NCTC 13174 / 8081): acpH (A1JNT5)
- Yersinia pestis: acpH (Q8ZC31)
- Yersinia pseudotuberculosis serotype I (strain IP32953): acpH (Q66DW7)
- Yersinia pseudotuberculosis serotype O:1b (strain IP 31758): acpH (A7FLF7)
